Reaction: UDP + Lactosylceramide = Glucosylceramide + UDP-D-galactose
Not balanced or not checked.

The same reaction in each source database:
- KEGG: Glucosylceramide + UDP-D-galactose <=> Lactosylceramide + UDP

Names: glucosylceramide beta-1,4-galactosyltransferase
EC numbers: 2.4.1.274 (glucosylceramide beta-1,4-galactosyltransferase)
Source identifiers: KEGG R06276
MetaNetX MNXR148112
